EC 2.7.1.122: xylitol kinase (BRENDA)
Reaction: ATP + xylitol = ADP + xylitol 5-phosphate
Class: Transferases > Transferring phosphorus-containing groups > Phosphotransferases with an alcohol group as acceptor
Synonyms: phosphotransferase, xylitol, xylitol phosphotransferase

Protein:
- Streptococcus mutans, Streptococcus mutans OMZ 176 [Assev 1984]

Natural substrates and products:
- xylitol + ? -> xylitol 5-phosphate + ?; Streptococcus mutans, Streptococcus mutans OMZ 176 [Assev 1984]

Substrates and products:
- xylitol + ? -> xylitol 5-phosphate + ? (labeled xylitol is fed to resting cells, phosphate donor is unknown; product: xylitol 5-phosphate demonstrated in crude extract); Streptococcus mutans, Streptococcus mutans OMZ 176 [Assev 1984]

Purification:
- strain OMZ 176, partial; Streptococcus mutans [Assev 1984]

References:
[Assev 1984] Assev, S.; Rölla, G. Evidence for presence of a xylitol phosphotransferase system in Streptococcus mutans OMZ 176 (1984), Acta Pathol. Microbiol. Immunol. Scand. B, 92, 89-92.